sedoheptulose 1,7-bisphosphate
Mus musculus, Comparative Toxicogenomics Database, MeSH C022079

Interactions in context:
- IDH2 protein mutant form results in increased abundance of sedoheptulose 1,7-bisphosphate (PMID 27469509)
- Triazines inhibits the reaction [IDH2 protein mutant form results in increased abundance of sedoheptulose 1,7-bisphosphate] (PMID 27469509)
